ifnphi4 (ZFIN:ZDB-GENE-080327-1)
Organism: Danio rerio
Type: Gene Ontology causal activity model

Annotated activities:
- ifnphi4 acts causally upstream of or within defense response to virus [direct assay: PMID 19717522]